MNXR169961: reaction in the MetaNetX namespace

Reaction: reduced [flavodoxin] + a (7S)-7-hydroxy-C2-C8-saturated long-chain fatty acyl-[ACP] + O2 = oxidized [flavodoxin] + a (7R,8R)-7,8-dihydroxy-C2-C8-saturated long-chain fatty acyl-[ACP] + H2O
Not balanced or not checked.
Compounds:
- reduced [flavodoxin] (MNXM1090175; rheaG:10622)
- a (7S)-7-hydroxy-C2-C8-saturated long-chain fatty acyl-[ACP] (MNXM1090642; rheaG:13418)
- O2 (MNXM735438; chebi:15379), O2, charge 0, SMILES O=O
- oxidized [flavodoxin] (MNXM1090176; rheaG:10623)
- a (7R,8R)-7,8-dihydroxy-C2-C8-saturated long-chain fatty acyl-[ACP] (MNXM1090643; rheaG:13419)
- H2O (WATER; mnx:WATER), H2O, charge 0, SMILES [H]O[H]

The same reaction in each source database:
- Rhea 52976: a (7S)-7-hydroxy-C2-C8-saturated long-chain fatty acyl-[ACP] + reduced [flavodoxin] + O2 = a (7R,8R)-7,8-dihydroxy-C2-C8-saturated long-chain fatty acyl-[ACP] + oxidized [flavodoxin] + H2O + H(+)
